Ozone (part 37 of 46)
Homo sapiens, Comparative Toxicogenomics Database, MeSH D010126

- [Acrolein co-treated with methacrylaldehyde co-treated with alpha-pinene co-treated with Ozone] results in increased oxidation of SUMO1 mRNA (PMID 32699268)
- [Air Pollutants results in increased abundance of [Acrolein co-treated with methacrylaldehyde co-treated with alpha-pinene co-treated with Ozone]] which results in increased oxidation of SUMO1 mRNA (PMID 32699268)
- [Volatile Organic Compounds co-treated with Ozone] results in increased oxidation of SUMO1 mRNA (PMID 32699268)
- [Air Pollutants results in increased abundance of Ozone] which affects the expression of SUMO4 mRNA (PMID 35430440)
- [Acrolein co-treated with methacrylaldehyde co-treated with alpha-pinene co-treated with Ozone] results in decreased expression of SUN1 mRNA (PMID 32699268)
- [Air Pollutants results in increased abundance of [Acrolein co-treated with methacrylaldehyde co-treated with alpha-pinene co-treated with Ozone]] which results in decreased expression of SUN1 mRNA (PMID 32699268)
- [Volatile Organic Compounds co-treated with Ozone] results in decreased expression of SUN1 mRNA (PMID 32699268)
- [Acrolein co-treated with methacrylaldehyde co-treated with alpha-pinene co-treated with Ozone] results in increased expression of SUPT20H mRNA (PMID 32699268)
- [Air Pollutants results in increased abundance of [Acrolein co-treated with methacrylaldehyde co-treated with alpha-pinene co-treated with Ozone]] which results in increased expression of SUPT20H mRNA (PMID 32699268)
- [Volatile Organic Compounds co-treated with Ozone] results in increased expression of SUPT20H mRNA (PMID 32699268)
- [Air Pollutants results in increased abundance of Ozone] which affects the expression of SURF6 mRNA (PMID 35430440)
- [Air Pollutants results in increased abundance of Ozone] which affects the expression of SUSD2 mRNA (PMID 35430440)
- [Air Pollutants results in increased abundance of Ozone] which affects the expression of SUSD6 mRNA (PMID 35430440)
- [Acrolein co-treated with methacrylaldehyde co-treated with alpha-pinene co-treated with Ozone] results in decreased expression of SVEP1 mRNA (PMID 32699268)
- [Air Pollutants results in increased abundance of [Acrolein co-treated with methacrylaldehyde co-treated with alpha-pinene co-treated with Ozone]] which results in decreased expression of SVEP1 mRNA (PMID 32699268)
- [Volatile Organic Compounds co-treated with Ozone] results in decreased expression of SVEP1 mRNA (PMID 32699268)
- [Acrolein co-treated with methacrylaldehyde co-treated with alpha-pinene co-treated with Ozone] results in increased oxidation of SVIL mRNA (PMID 32699268)
- [Air Pollutants results in increased abundance of [Acrolein co-treated with methacrylaldehyde co-treated with alpha-pinene co-treated with Ozone]] which results in increased oxidation of SVIL mRNA (PMID 32699268)
- [Air Pollutants results in increased abundance of Ozone] which affects the expression of SVIL mRNA (PMID 35430440)
- [Volatile Organic Compounds co-treated with Ozone] results in increased oxidation of SVIL mRNA (PMID 32699268)
- [Acrolein co-treated with methacrylaldehyde co-treated with alpha-pinene co-treated with Ozone] results in increased oxidation of SWAP70 mRNA (PMID 32699268)
- [Air Pollutants results in increased abundance of [Acrolein co-treated with methacrylaldehyde co-treated with alpha-pinene co-treated with Ozone]] which results in increased oxidation of SWAP70 mRNA (PMID 32699268)
- [Volatile Organic Compounds co-treated with Ozone] results in increased oxidation of SWAP70 mRNA (PMID 32699268)
- [Acrolein co-treated with methacrylaldehyde co-treated with alpha-pinene co-treated with Ozone] results in increased expression of SWT1 mRNA (PMID 32699268)
- [Air Pollutants results in increased abundance of [Acrolein co-treated with methacrylaldehyde co-treated with alpha-pinene co-treated with Ozone]] which results in increased expression of SWT1 mRNA (PMID 32699268)
- [Volatile Organic Compounds co-treated with Ozone] results in increased expression of SWT1 mRNA (PMID 32699268)
- [Acrolein co-treated with methacrylaldehyde co-treated with Ozone] results in decreased expression of SYK mRNA (PMID 32845096)
- [Acrolein co-treated with methacrylaldehyde co-treated with alpha-pinene co-treated with Ozone] results in decreased expression of SYNE2 mRNA (PMID 32699268)
- [Acrolein co-treated with methacrylaldehyde co-treated with Ozone] results in increased oxidation of SYNE2 mRNA (PMID 32845096)
- [Air Pollutants results in increased abundance of [Acrolein co-treated with methacrylaldehyde co-treated with alpha-pinene co-treated with Ozone]] which results in decreased expression of SYNE2 mRNA (PMID 32699268)
- [Volatile Organic Compounds co-treated with Ozone] results in decreased expression of SYNE2 mRNA (PMID 32699268)
- [Acrolein co-treated with methacrylaldehyde co-treated with alpha-pinene co-treated with Ozone] results in increased oxidation of SYNM mRNA (PMID 32699268)
- [Air Pollutants results in increased abundance of [Acrolein co-treated with methacrylaldehyde co-treated with alpha-pinene co-treated with Ozone]] which results in increased oxidation of SYNM mRNA (PMID 32699268)
- [Volatile Organic Compounds co-treated with Ozone] results in increased oxidation of SYNM mRNA (PMID 32699268)
- [Air Pollutants results in increased abundance of Ozone] which affects the expression of SYNRG mRNA (PMID 35430440)
- [[Ozone results in increased oxidation of dimethylselenide] which results in increased expression of SYP-AS1 mRNA] which results in increased expression of SYP mRNA (PMID 33656867)
- [Ozone results in increased oxidation of dimethylselenide] which results in increased expression of SYP-AS1 mRNA (PMID 33656867)
- [Acrolein co-treated with methacrylaldehyde co-treated with alpha-pinene co-treated with Ozone] results in increased oxidation of SYS1 mRNA (PMID 32699268)
- [Air Pollutants results in increased abundance of [Acrolein co-treated with methacrylaldehyde co-treated with alpha-pinene co-treated with Ozone]] which results in increased oxidation of SYS1 mRNA (PMID 32699268)
- [Volatile Organic Compounds co-treated with Ozone] results in increased oxidation of SYS1 mRNA (PMID 32699268)
- [Acrolein co-treated with methacrylaldehyde co-treated with alpha-pinene co-treated with Ozone] results in increased oxidation of SYT12 mRNA (PMID 32699268)
- [Air Pollutants results in increased abundance of [Acrolein co-treated with methacrylaldehyde co-treated with alpha-pinene co-treated with Ozone]] which results in increased oxidation of SYT12 mRNA (PMID 32699268)
- [Volatile Organic Compounds co-treated with Ozone] results in increased oxidation of SYT12 mRNA (PMID 32699268)
- [Aripiprazole co-treated with Ozone] results in decreased expression of SYT17 mRNA (PMID 31476115)
- [Air Pollutants results in increased abundance of Ozone] which affects the expression of SYTL3 mRNA (PMID 35430440)
- [Acrolein co-treated with methacrylaldehyde co-treated with alpha-pinene co-treated with Ozone] results in decreased expression of SYTL4 mRNA (PMID 32699268)
- [Air Pollutants results in increased abundance of [Acrolein co-treated with methacrylaldehyde co-treated with alpha-pinene co-treated with Ozone]] which results in decreased expression of SYTL4 mRNA (PMID 32699268)
- [Volatile Organic Compounds co-treated with Ozone] results in decreased expression of SYTL4 mRNA (PMID 32699268)
- [Air Pollutants results in increased abundance of Ozone] which affects the expression of SZT2 mRNA (PMID 35430440)
- [Aripiprazole co-treated with Ozone] results in decreased expression of TAB1 mRNA (PMID 31476115)
- [[Ozone results in increased oxidation of dimethylselenide] which results in increased expression of TAB3-AS1 mRNA] which results in increased expression of TAB3 mRNA (PMID 33656867)
- [[Ozone results in increased oxidation of dimethylselenide] which results in increased expression of TAB3-AS2 mRNA] which results in increased expression of TAB3 mRNA (PMID 33656867)
- [Ozone results in increased oxidation of dimethylselenide] which results in increased expression of TAB3-AS1 mRNA (PMID 33656867)
- [Ozone results in increased oxidation of dimethylselenide] which results in increased expression of TAB3-AS2 mRNA (PMID 33656867)
- [Acrolein co-treated with methacrylaldehyde co-treated with alpha-pinene co-treated with Ozone] results in increased expression of TACC2 mRNA (PMID 32699268)
- [Air Pollutants results in increased abundance of [Acrolein co-treated with methacrylaldehyde co-treated with alpha-pinene co-treated with Ozone]] which results in increased expression of TACC2 mRNA (PMID 32699268)
- [Volatile Organic Compounds co-treated with Ozone] results in increased expression of TACC2 mRNA (PMID 32699268)
- [Acrolein co-treated with methacrylaldehyde co-treated with alpha-pinene co-treated with Ozone] results in increased oxidation of TACC3 mRNA (PMID 32699268)
- [Air Pollutants results in increased abundance of [Acrolein co-treated with methacrylaldehyde co-treated with alpha-pinene co-treated with Ozone]] which results in increased oxidation of TACC3 mRNA (PMID 32699268)
- [Volatile Organic Compounds co-treated with Ozone] results in increased oxidation of TACC3 mRNA (PMID 32699268)
- [Acrolein co-treated with methacrylaldehyde co-treated with alpha-pinene co-treated with Ozone] results in increased oxidation of TADA2A mRNA (PMID 32699268)
- [Air Pollutants results in increased abundance of [Acrolein co-treated with methacrylaldehyde co-treated with alpha-pinene co-treated with Ozone]] which results in increased oxidation of TADA2A mRNA (PMID 32699268)
- [Volatile Organic Compounds co-treated with Ozone] results in increased oxidation of TADA2A mRNA (PMID 32699268)
- [Acrolein co-treated with methacrylaldehyde co-treated with alpha-pinene co-treated with Ozone] results in decreased expression of and results in increased oxidation of TADA3 mRNA (PMID 32699268)
- [Air Pollutants results in increased abundance of [Acrolein co-treated with methacrylaldehyde co-treated with alpha-pinene co-treated with Ozone]] which results in decreased expression of and results in increased oxidation of TADA3 mRNA (PMID 32699268)
- [Volatile Organic Compounds co-treated with Ozone] results in decreased expression of and results in increased oxidation of TADA3 mRNA (PMID 32699268)
- [Acrolein co-treated with methacrylaldehyde co-treated with alpha-pinene co-treated with Ozone] results in decreased expression of TAF1 mRNA (PMID 32699268)
- [Air Pollutants results in increased abundance of [Acrolein co-treated with methacrylaldehyde co-treated with alpha-pinene co-treated with Ozone]] which results in decreased expression of TAF1 mRNA (PMID 32699268)
- [Air Pollutants results in increased abundance of Ozone] which affects the expression of TAF1 mRNA (PMID 35430440)
- [Volatile Organic Compounds co-treated with Ozone] results in decreased expression of TAF1 mRNA (PMID 32699268)
- [Air Pollutants results in increased abundance of Ozone] which affects the expression of TAF12 mRNA (PMID 35430440)
- [Air Pollutants results in increased abundance of Ozone] which affects the expression of TAF15 mRNA (PMID 35430440)
- [Air Pollutants results in increased abundance of Ozone] which affects the expression of TAF1D mRNA (PMID 35430440)
- [Air Pollutants results in increased abundance of Ozone] which affects the expression of TAF4 mRNA (PMID 35430440)
- [Acrolein co-treated with methacrylaldehyde co-treated with alpha-pinene co-treated with Ozone] results in increased expression of TAF6 mRNA (PMID 32699268)
- [Acrolein co-treated with methacrylaldehyde co-treated with Ozone] results in increased expression of TAF6 mRNA (PMID 32845096)
- [Air Pollutants results in increased abundance of [Acrolein co-treated with methacrylaldehyde co-treated with alpha-pinene co-treated with Ozone]] which results in increased expression of TAF6 mRNA (PMID 32699268)
- [Volatile Organic Compounds co-treated with Ozone] results in increased expression of TAF6 mRNA (PMID 32699268)
- [Air Pollutants results in increased abundance of Ozone] which affects the expression of TAF8 mRNA (PMID 35430440)
- [Acrolein co-treated with methacrylaldehyde co-treated with alpha-pinene co-treated with Ozone] results in increased oxidation of TAGLN mRNA (PMID 32699268)
- [Air Pollutants results in increased abundance of [Acrolein co-treated with methacrylaldehyde co-treated with alpha-pinene co-treated with Ozone]] which results in increased oxidation of TAGLN mRNA (PMID 32699268)
- [Volatile Organic Compounds co-treated with Ozone] results in increased oxidation of TAGLN mRNA (PMID 32699268)
- [Air Pollutants results in increased abundance of Ozone] which affects the expression of TANC2 mRNA (PMID 35430440)
- [Acrolein co-treated with methacrylaldehyde co-treated with Ozone] results in increased expression of TANGO2 mRNA (PMID 32845096)
- [Acrolein co-treated with methacrylaldehyde co-treated with alpha-pinene co-treated with Ozone] results in decreased expression of TAOK2 mRNA (PMID 32699268)
- [Air Pollutants results in increased abundance of [Acrolein co-treated with methacrylaldehyde co-treated with alpha-pinene co-treated with Ozone]] which results in decreased expression of TAOK2 mRNA (PMID 32699268)
- [Volatile Organic Compounds co-treated with Ozone] results in decreased expression of TAOK2 mRNA (PMID 32699268)
- [Acrolein co-treated with methacrylaldehyde co-treated with alpha-pinene co-treated with Ozone] results in increased oxidation of TAP1 mRNA (PMID 32699268)
- [Air Pollutants results in increased abundance of [Acrolein co-treated with methacrylaldehyde co-treated with alpha-pinene co-treated with Ozone]] which results in increased oxidation of TAP1 mRNA (PMID 32699268)
- [Volatile Organic Compounds co-treated with Ozone] results in increased oxidation of TAP1 mRNA (PMID 32699268)
- [Acrolein co-treated with methacrylaldehyde co-treated with alpha-pinene co-treated with Ozone] results in increased expression of TARDBP mRNA (PMID 32699268)
- [Air Pollutants results in increased abundance of [Acrolein co-treated with methacrylaldehyde co-treated with alpha-pinene co-treated with Ozone]] which results in increased expression of TARDBP mRNA (PMID 32699268)
- [Volatile Organic Compounds co-treated with Ozone] results in increased expression of TARDBP mRNA (PMID 32699268)
- [Acrolein co-treated with methacrylaldehyde co-treated with Ozone] results in increased oxidation of TARS mRNA (PMID 32845096)
- [Acrolein co-treated with methacrylaldehyde co-treated with alpha-pinene co-treated with Ozone] results in increased oxidation of TARS1 mRNA (PMID 32699268)
- [Air Pollutants results in increased abundance of [Acrolein co-treated with methacrylaldehyde co-treated with alpha-pinene co-treated with Ozone]] which results in increased oxidation of TARS1 mRNA (PMID 32699268)
- [Volatile Organic Compounds co-treated with Ozone] results in increased oxidation of TARS1 mRNA (PMID 32699268)
- [Air Pollutants results in increased abundance of Ozone] which affects the expression of TAS1R3 mRNA (PMID 35430440)
- [Air Pollutants results in increased abundance of Ozone] which affects the expression of TAS2R19 mRNA (PMID 35430440)
- [Acrolein co-treated with methacrylaldehyde co-treated with alpha-pinene co-treated with Ozone] results in increased oxidation of TASOR mRNA (PMID 32699268)
- [Air Pollutants results in increased abundance of [Acrolein co-treated with methacrylaldehyde co-treated with alpha-pinene co-treated with Ozone]] which results in increased oxidation of TASOR mRNA (PMID 32699268)
- [Volatile Organic Compounds co-treated with Ozone] results in increased oxidation of TASOR mRNA (PMID 32699268)
- [Air Pollutants results in increased abundance of Ozone] which affects the expression of TASP1 mRNA (PMID 35430440)
- [Acrolein co-treated with methacrylaldehyde co-treated with alpha-pinene co-treated with Ozone] results in increased oxidation of TATDN1 mRNA (PMID 32699268)
- [Air Pollutants results in increased abundance of [Acrolein co-treated with methacrylaldehyde co-treated with alpha-pinene co-treated with Ozone]] which results in increased oxidation of TATDN1 mRNA (PMID 32699268)
- [Air Pollutants results in increased abundance of Ozone] which affects the expression of TATDN1 mRNA (PMID 35430440)
- [Volatile Organic Compounds co-treated with Ozone] results in increased oxidation of TATDN1 mRNA (PMID 32699268)
- [Acrolein co-treated with methacrylaldehyde co-treated with alpha-pinene co-treated with Ozone] results in increased oxidation of TATDN3 mRNA (PMID 32699268)
- [Air Pollutants results in increased abundance of [Acrolein co-treated with methacrylaldehyde co-treated with alpha-pinene co-treated with Ozone]] which results in increased oxidation of TATDN3 mRNA (PMID 32699268)
- [Volatile Organic Compounds co-treated with Ozone] results in increased oxidation of TATDN3 mRNA (PMID 32699268)
- [Acrolein co-treated with methacrylaldehyde co-treated with alpha-pinene co-treated with Ozone] results in increased oxidation of TBC1D1 mRNA (PMID 32699268)
- [Air Pollutants results in increased abundance of [Acrolein co-treated with methacrylaldehyde co-treated with alpha-pinene co-treated with Ozone]] which results in increased oxidation of TBC1D1 mRNA (PMID 32699268)
- [Air Pollutants results in increased abundance of Ozone] which affects the expression of TBC1D1 mRNA (PMID 35430440)
- [Volatile Organic Compounds co-treated with Ozone] results in increased oxidation of TBC1D1 mRNA (PMID 32699268)
- [Air Pollutants results in increased abundance of Ozone] which affects the expression of TBC1D10B mRNA (PMID 35430440)
- [Air Pollutants results in increased abundance of Ozone] which affects the expression of TBC1D10C mRNA (PMID 35430440)
- [Acrolein co-treated with methacrylaldehyde co-treated with alpha-pinene co-treated with Ozone] results in decreased expression of and results in increased oxidation of TBC1D14 mRNA (PMID 32699268)
- [Air Pollutants results in increased abundance of [Acrolein co-treated with methacrylaldehyde co-treated with alpha-pinene co-treated with Ozone]] which results in decreased expression of and results in increased oxidation of TBC1D14 mRNA (PMID 32699268)
- [Air Pollutants results in increased abundance of Ozone] which affects the expression of TBC1D14 mRNA (PMID 35430440)
- [Volatile Organic Compounds co-treated with Ozone] results in decreased expression of and results in increased oxidation of TBC1D14 mRNA (PMID 32699268)
- [Acrolein co-treated with methacrylaldehyde co-treated with alpha-pinene co-treated with Ozone] results in increased oxidation of TBC1D15 mRNA (PMID 32699268)
- [Air Pollutants results in increased abundance of [Acrolein co-treated with methacrylaldehyde co-treated with alpha-pinene co-treated with Ozone]] which results in increased oxidation of TBC1D15 mRNA (PMID 32699268)
- [Volatile Organic Compounds co-treated with Ozone] results in increased oxidation of TBC1D15 mRNA (PMID 32699268)
- [Acrolein co-treated with methacrylaldehyde co-treated with alpha-pinene co-treated with Ozone] results in increased oxidation of TBC1D16 mRNA (PMID 32699268)
- [Air Pollutants results in increased abundance of [Acrolein co-treated with methacrylaldehyde co-treated with alpha-pinene co-treated with Ozone]] which results in increased oxidation of TBC1D16 mRNA (PMID 32699268)
- [Volatile Organic Compounds co-treated with Ozone] results in increased oxidation of TBC1D16 mRNA (PMID 32699268)
- [Air Pollutants results in increased abundance of Ozone] which affects the expression of TBC1D17 mRNA (PMID 35430440)
- [Ozone results in increased abundance of Soot metabolite] which results in decreased expression of TBC1D17 mRNA (PMID 28410501)
- [Acrolein co-treated with methacrylaldehyde co-treated with Ozone] results in increased oxidation of TBC1D2 mRNA (PMID 32845096)
- [Air Pollutants results in increased abundance of Ozone] which affects the expression of TBC1D22A mRNA (PMID 35430440)
- [Acrolein co-treated with methacrylaldehyde co-treated with alpha-pinene co-treated with Ozone] results in increased oxidation of TBC1D23 mRNA (PMID 32699268)
- [Acrolein co-treated with methacrylaldehyde co-treated with Ozone] results in increased oxidation of TBC1D23 mRNA (PMID 32845096)
- [Air Pollutants results in increased abundance of [Acrolein co-treated with methacrylaldehyde co-treated with alpha-pinene co-treated with Ozone]] which results in increased oxidation of TBC1D23 mRNA (PMID 32699268)
- [Volatile Organic Compounds co-treated with Ozone] results in increased oxidation of TBC1D23 mRNA (PMID 32699268)
- [Acrolein co-treated with methacrylaldehyde co-treated with alpha-pinene co-treated with Ozone] results in increased oxidation of TBC1D5 mRNA (PMID 32699268)
- [Air Pollutants results in increased abundance of [Acrolein co-treated with methacrylaldehyde co-treated with alpha-pinene co-treated with Ozone]] which results in increased oxidation of TBC1D5 mRNA (PMID 32699268)
- [Volatile Organic Compounds co-treated with Ozone] results in increased oxidation of TBC1D5 mRNA (PMID 32699268)
- [Air Pollutants results in increased abundance of Ozone] which affects the expression of TBC1D7 mRNA (PMID 35430440)
- [Acrolein co-treated with methacrylaldehyde co-treated with alpha-pinene co-treated with Ozone] results in increased oxidation of TBC1D9B mRNA (PMID 32699268)
- [Acrolein co-treated with methacrylaldehyde co-treated with Ozone] results in increased oxidation of TBC1D9B mRNA (PMID 32845096)
- [Air Pollutants results in increased abundance of [Acrolein co-treated with methacrylaldehyde co-treated with alpha-pinene co-treated with Ozone]] which results in increased oxidation of TBC1D9B mRNA (PMID 32699268)
- [Volatile Organic Compounds co-treated with Ozone] results in increased oxidation of TBC1D9B mRNA (PMID 32699268)
- [Acrolein co-treated with methacrylaldehyde co-treated with alpha-pinene co-treated with Ozone] results in increased expression of TBCD mRNA (PMID 32699268)
- [Acrolein co-treated with methacrylaldehyde co-treated with Ozone] results in increased expression of TBCD mRNA (PMID 32845096)
- [Air Pollutants results in increased abundance of [Acrolein co-treated with methacrylaldehyde co-treated with alpha-pinene co-treated with Ozone]] which results in increased expression of TBCD mRNA (PMID 32699268)
- [Volatile Organic Compounds co-treated with Ozone] results in increased expression of TBCD mRNA (PMID 32699268)
- [Air Pollutants results in increased abundance of Ozone] which affects the expression of TBCEL mRNA (PMID 35430440)
- [Acrolein co-treated with methacrylaldehyde co-treated with alpha-pinene co-treated with Ozone] results in increased oxidation of TBK1 mRNA (PMID 32699268)
- [Air Pollutants results in increased abundance of [Acrolein co-treated with methacrylaldehyde co-treated with alpha-pinene co-treated with Ozone]] which results in increased oxidation of TBK1 mRNA (PMID 32699268)
- [Volatile Organic Compounds co-treated with Ozone] results in increased oxidation of TBK1 mRNA (PMID 32699268)
- [Acrolein co-treated with methacrylaldehyde co-treated with alpha-pinene co-treated with Ozone] results in increased oxidation of TBL3 mRNA (PMID 32699268)
- [Air Pollutants results in increased abundance of [Acrolein co-treated with methacrylaldehyde co-treated with alpha-pinene co-treated with Ozone]] which results in increased oxidation of TBL3 mRNA (PMID 32699268)
- [Air Pollutants results in increased abundance of Ozone] which affects the expression of TBL3 mRNA (PMID 35430440)
- [Volatile Organic Compounds co-treated with Ozone] results in increased oxidation of TBL3 mRNA (PMID 32699268)
- [Air Pollutants results in increased abundance of Ozone] which affects the expression of TBXAS1 mRNA (PMID 35430440)
- [Acrolein co-treated with methacrylaldehyde co-treated with alpha-pinene co-treated with Ozone] results in decreased expression of TCEAL1 mRNA (PMID 32699268)
- [Air Pollutants results in increased abundance of [Acrolein co-treated with methacrylaldehyde co-treated with alpha-pinene co-treated with Ozone]] which results in decreased expression of TCEAL1 mRNA (PMID 32699268)
- [Volatile Organic Compounds co-treated with Ozone] results in decreased expression of TCEAL1 mRNA (PMID 32699268)
- [Air Pollutants results in increased abundance of Ozone] which affects the expression of TCEANC2 mRNA (PMID 35430440)
- [Acrolein co-treated with methacrylaldehyde co-treated with alpha-pinene co-treated with Ozone] results in increased oxidation of TCERG1 mRNA (PMID 32699268)
- [Air Pollutants results in increased abundance of [Acrolein co-treated with methacrylaldehyde co-treated with alpha-pinene co-treated with Ozone]] which results in increased oxidation of TCERG1 mRNA (PMID 32699268)
- [Volatile Organic Compounds co-treated with Ozone] results in increased oxidation of TCERG1 mRNA (PMID 32699268)
- [Acrolein co-treated with methacrylaldehyde co-treated with alpha-pinene co-treated with Ozone] results in increased expression of and results in increased oxidation of TCF12 mRNA (PMID 32699268)
- [Acrolein co-treated with methacrylaldehyde co-treated with Ozone] results in increased oxidation of TCF12 mRNA (PMID 32845096)
- [Air Pollutants results in increased abundance of [Acrolein co-treated with methacrylaldehyde co-treated with alpha-pinene co-treated with Ozone]] which results in increased expression of and results in increased oxidation of TCF12 mRNA (PMID 32699268)
- [Volatile Organic Compounds co-treated with Ozone] results in increased expression of and results in increased oxidation of TCF12 mRNA (PMID 32699268)
- [Acrolein co-treated with methacrylaldehyde co-treated with alpha-pinene co-treated with Ozone] results in increased oxidation of TCF19 mRNA (PMID 32699268)
- [Air Pollutants results in increased abundance of [Acrolein co-treated with methacrylaldehyde co-treated with alpha-pinene co-treated with Ozone]] which results in increased oxidation of TCF19 mRNA (PMID 32699268)
- [Volatile Organic Compounds co-treated with Ozone] results in increased oxidation of TCF19 mRNA (PMID 32699268)
- [Acrolein co-treated with methacrylaldehyde co-treated with alpha-pinene co-treated with Ozone] results in increased oxidation of TCF25 mRNA (PMID 32699268)
- [Air Pollutants results in increased abundance of [Acrolein co-treated with methacrylaldehyde co-treated with alpha-pinene co-treated with Ozone]] which results in increased oxidation of TCF25 mRNA (PMID 32699268)
- [Air Pollutants results in increased abundance of Ozone] which affects the expression of TCF25 mRNA (PMID 35430440)
- [Volatile Organic Compounds co-treated with Ozone] results in increased oxidation of TCF25 mRNA (PMID 32699268)
- [Acrolein co-treated with methacrylaldehyde co-treated with alpha-pinene co-treated with Ozone] affects the expression of TCF4 mRNA (PMID 32699268)
- [Air Pollutants results in increased abundance of [Acrolein co-treated with methacrylaldehyde co-treated with alpha-pinene co-treated with Ozone]] which affects the expression of TCF4 mRNA (PMID 32699268)
- [Volatile Organic Compounds co-treated with Ozone] affects the expression of TCF4 mRNA (PMID 32699268)
- [Acrolein co-treated with methacrylaldehyde co-treated with alpha-pinene co-treated with Ozone] results in increased expression of TCF7L2 mRNA (PMID 32699268)
- [Air Pollutants results in increased abundance of [Acrolein co-treated with methacrylaldehyde co-treated with alpha-pinene co-treated with Ozone]] which results in increased expression of TCF7L2 mRNA (PMID 32699268)
- [Volatile Organic Compounds co-treated with Ozone] results in increased expression of TCF7L2 mRNA (PMID 32699268)
- [Acrolein co-treated with methacrylaldehyde co-treated with alpha-pinene co-treated with Ozone] results in increased oxidation of TCHP mRNA (PMID 32699268)
- [Acrolein co-treated with methacrylaldehyde co-treated with Ozone] results in increased oxidation of TCHP mRNA (PMID 32845096)
- [Air Pollutants results in increased abundance of [Acrolein co-treated with methacrylaldehyde co-treated with alpha-pinene co-treated with Ozone]] which results in increased oxidation of TCHP mRNA (PMID 32699268)
- [Volatile Organic Compounds co-treated with Ozone] results in increased oxidation of TCHP mRNA (PMID 32699268)
- [Air Pollutants results in increased abundance of Ozone] which affects the expression of TCIRG1 mRNA (PMID 35430440)
- [Acrolein co-treated with methacrylaldehyde co-treated with alpha-pinene co-treated with Ozone] results in increased oxidation of TCOF1 mRNA (PMID 32699268)
- [Acrolein co-treated with methacrylaldehyde co-treated with Ozone] results in increased oxidation of TCOF1 mRNA (PMID 32845096)
- [Air Pollutants results in increased abundance of [Acrolein co-treated with methacrylaldehyde co-treated with alpha-pinene co-treated with Ozone]] which results in increased oxidation of TCOF1 mRNA (PMID 32699268)
- [Volatile Organic Compounds co-treated with Ozone] results in increased oxidation of TCOF1 mRNA (PMID 32699268)
- [Acrolein co-treated with methacrylaldehyde co-treated with alpha-pinene co-treated with Ozone] results in increased oxidation of TCP1 mRNA (PMID 32699268)
- [Air Pollutants results in increased abundance of [Acrolein co-treated with methacrylaldehyde co-treated with alpha-pinene co-treated with Ozone]] which results in increased oxidation of TCP1 mRNA (PMID 32699268)
- [Air Pollutants results in increased abundance of Ozone] which affects the expression of TCP1 mRNA (PMID 35430440)
- [Volatile Organic Compounds co-treated with Ozone] results in increased oxidation of TCP1 mRNA (PMID 32699268)
- [Air Pollutants results in increased abundance of Ozone] which affects the expression of TCTE3 mRNA (PMID 35430440)
